Relations of Homo sapiens DEFA10P in Comparative Toxicogenomics Database, through Pathway Commons

DEFA10P is affected by (+)-catechin [PMID 24763279]; benzo[a]pyrene [PMID 27901495]; butanal [PMID 26079696]; valproic acid [PMID 29154799].